Pathway figure: H2S and NO cooperatively regulate vascular tone by activating a neuroendocrine HNO–TRPA1–CGRP signalling pathway
Paper: H2S and NO cooperatively regulate vascular tone by activating a neuroendocrine HNO–TRPA1–CGRP signalling pathway. Mirjam Eberhardt, et al. Nat Commun. 2014 Jul 15;5:4381. PMC4104458, F10

Caption: (a) The trigeminal system as an example of CGRP-containing nerve fibres and its neuronal and vascular interaction sites. By means of diffusion of H2S or NO, produced either in the endothelium or in neurons, there are several possibilities of their reaction leading to formation of HNO that targets the cysteines of TRPA1 in close vincinity. (b) TRPA1/CGRP expressing nerve endings in the periphery communicate with the smooth muscle cells surrounding the endothelium of blood vessels. Endothelial cells are known to produce NO and H2S, both of which freely diffuse and activate guanylyl cyclase and KATP channels, respectively, to induce vasodilatation. However, H2S and NO also react with each other to give HNO, which could reach paravascular TRPA1-expressing sensory nerve fibres, inducing Ca2+ influx and CGRP release. (c) Other potential sites of NO–H2S interaction in neurons: (i) TRPA1 channels are co-expressed with nNOS and CBS in primary afferents forming a functional signalling complex that leads to confined HNO generation and TRPA1 gating upon activation of the gasotransmitter-generating enzymes. In addition, NO (ii) or H2S (iii) could originate from either side of a synaptic cleft (or from nearby axons of passage) and freely diffuse into adjacent neurons (or nerve fibres). There, they react with their counterpart producing HNO in vicinity of TRPA1, which leads to its activation, Ca2+ influx and release of CGRP. Apart from its vascular functions, CGRP acts as a co-transmitter, facilitating synaptic transmission, which may play a role in migraine headaches. Glu, glutamate; SC, satellite cells.
